7alpha-hydroxycholest-4-en-3-one + NADPH + H(+) = 7alpha-hydroxy-5beta-cholestan-3-one + NADP(+)
Rhea reaction RHEA:46640

Participants:
- 7alpha-hydroxycholest-4-en-3-one [7α-hydroxycholest-4-en-3-one]: CHEBI:17899; formula C27H44O2, charge 0; SMILES CC(C)CCC[C@@H](C)[C@H]1CC[C@H]2[C@@H]3[C@H](O)CC4=CC(=O)CC[C@]4(C)[C@H]3CC[C@]12C
- NADPH [NADPH(4−)]: CHEBI:57783; formula C21H26N7O17P3, charge -4; SMILES NC(=O)C1=CN([C@@H]2O[C@H](COP(=O)([O-])OP(=O)([O-])OC[C@H]3O[C@@H](n4cnc5c(N)ncnc54)[C@H](OP(=O)([O-])[O-])[C@@H]3O)[C@@H](O)[C@H]2O)C=CC1
- H(+) [hydron]: CHEBI:15378; formula H, charge 1; SMILES [H+]
- 7alpha-hydroxy-5beta-cholestan-3-one [7α-hydroxy-5β-cholestan-3-one]: CHEBI:2290; formula C27H46O2, charge 0; SMILES CC(C)CCC[C@@H](C)[C@H]1CC[C@H]2[C@@H]3[C@H](O)C[C@@H]4CC(=O)CC[C@]4(C)[C@H]3CC[C@]12C
- NADP(+) [NADP(3−)]: CHEBI:58349; formula C21H25N7O17P3, charge -3; SMILES NC(=O)c1ccc[n+]([C@@H]2O[C@H](COP(=O)([O-])OP(=O)([O-])OC[C@H]3O[C@@H](n4cnc5c(N)ncnc54)[C@H](OP(=O)([O-])[O-])[C@@H]3O)[C@@H](O)[C@H]2O)c1
Reaction SMILES (left to right): [H][C@]12CC[C@@]3(C)[C@@]([H])(CC[C@]3([H])[C@H](C)CCCC(C)C)[C@]1([H])[C@H](O)C/C1=C/C(=O)CC[C@@]12C.NC(=O)C1=CN([C@@H]2O[C@H](COP(=O)([O-])OP(=O)([O-])OC[C@H]3O[C@@H](N4C=NC5=C4N=CN=C5N)[C@H](OP(=O)([O-])[O-])[C@@H]3O)[C@@H](O)[C@H]2O)C=CC1.[H+]>>[H][C@@]12CC(=O)CC[C@]1(C)[C@@]1([H])CC[C@@]3(C)[C@@]([H])(CC[C@]3([H])[C@H](C)CCCC(C)C)[C@]1([H])[C@H](O)C2.NC(=O)C1=CC=C[N+]([C@@H]2O[C@H](COP(=O)([O-])OP(=O)([O-])OC[C@H]3O[C@@H](N4C=NC5=C4N=CN=C5N)[C@H](OP(=O)([O-])[O-])[C@@H]3O)[C@@H](O)[C@H]2O)=C1
Status: approved, chemically balanced.
Gene Ontology function: GO:0047787 Delta4-3-oxosteroid 5beta-reductase activity
Cross-references: Reactome R-HSA-192033.3
Specific form of: a 3-oxo-5beta-steroid + NADP(+) = a 3-oxo-Delta(4)-steroid + NADPH + H(+) (RHEA:54412)

Enzymes curated in Swiss-Prot (4 proteins, 4 organisms):
- Homo sapiens (Human): AKR1D1, Aldo-keto reductase family 1 member D1 (P51857; physiological direction left-to-right; experimental; PMID:20522910, PMID:21255593, PMID:7508385)
- Mus musculus (Mouse): Akr1d1, Aldo-keto reductase family 1 member D1 (Q8VCX1; physiological direction left-to-right; by similarity)
- Oryctolagus cuniculus (Rabbit): AKR1D1, Aldo-keto reductase family 1 member D1 (Q9TV64; physiological direction left-to-right; by similarity)
- Rattus norvegicus (Rat): Akr1d1, Aldo-keto reductase family 1 member D1 (P31210; physiological direction left-to-right; by similarity)

Literature: PMID:7508385, PMID:21255593, PMID:20522910
